# NGEF
Type: protein
Organism: Homo sapiens
Identifier: Q8N5V2
Protein name: Ephexin-1

Curated causal relations that act on it:
CDK5 (Cyclin-dependent kinase 5) up-regulates the activity of NGEF by phosphorylation.
  Evidence (PMID 28769056; Homo sapiens): Importantly, ephexin1, a Rho GEF, is phosphorylated by Cdk5 in vivo .